An enzyme

## Reaction
  [(1->4)-alpha-D-glucosyl]n + [(1->6)-alpha-D-glucosyl]m = [(1->4)-alpha-D-glucosyl]n-1 + [(1->6)-alpha-D-glucosyl]m+1

## Reactions in KEGG
  1,6-alpha-D-Glucan(m) + 1,4-alpha-D-Glucan(n) <=> 1,6-alpha-D-Glucan(m+1) + 1,4-alpha-D-Glucan(n-1) (R06184)
  Dextran + Amylose <=> Dextran + Amylose (R02121)

## Substrates
  [(1->4)-alpha-D-glucosyl]n; [(1->6)-alpha-D-glucosyl]m

## Products
  [(1->4)-alpha-D-glucosyl]n-1; [(1->6)-alpha-D-glucosyl]m+1

The enzyme described above: dextrin dextranase
EC 2.4.1.2
Class: Transferases > Glycosyltransferases > Hexosyltransferases
Systematic name: (1->4)-alpha-D-glucan:(1->6)-alpha-D-glucan 6-alpha-D-glucosyltransferase
Also called: dextrin 6-glucosyltransferase; dextran dextrinase; 1,4-alpha-D-glucan:1,6-alpha-D-glucan 6-alpha-D-glucosyltransferase

## History
  EC 2.4.1.2 created 1961

## References
  HEHRE EJ. Enzymic synthesis of polysaccharides: a biological type of polymerization. Adv Enzymol Relat Subj Biochem 11:297-337 (1951) PMID:24540594
  HEHRE EJ and HAMILTON DM. Bacterial conversion of dextrin into a polysaccharide with the serological properties of dextran. Proc Soc Exp Biol Med 71:336-9 (1949) PMID:18136472
  HEHRE EJ. The biological synthesis of dextran from dextrins. J Biol Chem 192:161-74 (1951) PMID:14917661
